One lipid class (a kind of Ganglioside GM4), from SwissLipids.
SMILES: O([C@@H]1O[C@@H]([C@@H]([C@@H]([C@H]1O)O[C@]2(O[C@]([C@@H]([C@H](C2)O)NC(C)=O)([C@@H]([C@@H](CO)O)O)[H])C([O-])=O)O)CO)C[C@@H]([C@@H]([C@@H](CCCCCCCCCCCCCC)O)O)NC(=O)*

Name of this entry: Ganglioside GM4(t18:0).